Air Pollutants (part 69 of 72)
Homo sapiens, Comparative Toxicogenomics Database, MeSH D000393

- [Air Pollutants results in increased abundance of Ozone] which affects the expression of ZNF510 mRNA (PMID 35430440)
- [Smoke results in increased abundance of Air Pollutants] which results in increased expression of ZNF512 mRNA (PMID 38245732)
- [Air Pollutants results in increased abundance of Particulate Matter] which results in increased expression of ZNF514 mRNA (PMID 35653832)
- [Air Pollutants results in increased abundance of Ozone] which affects the expression of ZNF516 mRNA (PMID 35430440)
- [Smoke results in increased abundance of Air Pollutants] which results in increased expression of ZNF516 mRNA (PMID 38245732)
- [Air Pollutants results in increased abundance of Ozone] which affects the expression of ZNF526 mRNA (PMID 35430440)
- [Air Pollutants results in increased abundance of Ozone] which affects the expression of ZNF527 mRNA (PMID 35430440)
- [Air Pollutants results in increased abundance of Ozone] which affects the expression of ZNF528 mRNA (PMID 35430440)
- [Air Pollutants results in increased abundance of Particulate Matter] which results in increased expression of ZNF528 mRNA (PMID 37586242, 38156290)
- [Air Pollutants results in increased abundance of Particulate Matter analog] which results in increased expression of ZNF528-AS1 mRNA (PMID 38156290)
- [Air Pollutants results in increased abundance of Particulate Matter] which results in decreased expression of ZNF528-AS1 mRNA (PMID 38200189)
- [Air Pollutants results in increased abundance of Particulate Matter] which results in increased expression of ZNF528-AS1 mRNA (PMID 38156290)
- [Air Pollutants results in increased abundance of Particulate Matter analog] which results in increased expression of ZNF529 mRNA (PMID 38156290)
- [Air Pollutants results in increased abundance of Particulate Matter] which results in decreased expression of ZNF529 mRNA (PMID 37586242)
- [Air Pollutants results in increased abundance of Particulate Matter] which results in increased expression of ZNF529 mRNA (PMID 38156290)
- [Air Pollutants results in increased abundance of [Acrolein co-treated with methacrylaldehyde co-treated with alpha-pinene co-treated with Ozone]] which results in increased oxidation of ZNF532 mRNA (PMID 32699268)
- [Air Pollutants results in increased abundance of Particulate Matter] which results in decreased expression of ZNF542P mRNA (PMID 37586242)
- [Air Pollutants results in increased abundance of Ozone] which affects the expression of ZNF543 mRNA (PMID 35430440)
- [Air Pollutants results in increased abundance of Particulate Matter] which results in increased expression of ZNF546 mRNA (PMID 38156290)
- [Air Pollutants results in increased abundance of Particulate Matter] which results in increased expression of ZNF547 mRNA (PMID 38156290)
- [[Coal results in increased abundance of Smoke] which results in increased abundance of Air Pollutants] which results in decreased expression of ZNF548 mRNA (PMID 26468118)
- [Air Pollutants results in increased abundance of Particulate Matter] which results in increased expression of ZNF549 mRNA (PMID 37586242)
- [Air Pollutants results in increased abundance of Particulate Matter] which results in decreased expression of ZNF552 mRNA (PMID 38156290)
- [Air Pollutants results in increased abundance of Particulate Matter] which results in increased expression of ZNF552 mRNA (PMID 37586242)
- [Air Pollutants results in increased abundance of Ozone] which affects the expression of ZNF554 mRNA (PMID 35430440)
- [Air Pollutants results in increased abundance of Ozone] which affects the expression of ZNF555 mRNA (PMID 35430440)
- [Air Pollutants results in increased abundance of Particulate Matter] which results in increased expression of ZNF556 mRNA (PMID 37586242)
- [Air Pollutants results in increased abundance of Particulate Matter] which results in increased expression of ZNF558 mRNA (PMID 38156290)
- [Air Pollutants results in increased abundance of [Acrolein co-treated with methacrylaldehyde co-treated with alpha-pinene co-treated with Ozone]] which results in increased expression of ZNF559 mRNA (PMID 32699268)
- [Air Pollutants results in increased abundance of Ozone] which affects the expression of ZNF561 mRNA (PMID 35430440)
- [Air Pollutants results in increased abundance of [Acrolein co-treated with methacrylaldehyde co-treated with alpha-pinene co-treated with Ozone]] which results in decreased expression of and results in increased oxidation of ZNF562 mRNA (PMID 32699268)
- [Air Pollutants results in increased abundance of Ozone] which affects the expression of ZNF562 mRNA (PMID 35430440)
- [Air Pollutants results in increased abundance of Nitrogen Dioxide] which affects the methylation of ZNF563 gene (PMID 29935799)
- [Air Pollutants results in increased abundance of Particulate Matter] which affects the methylation of ZNF563 gene (PMID 29935799)
- [Air Pollutants results in increased abundance of Particulate Matter] which results in decreased expression of ZNF564 mRNA (PMID 37586242)
- [Air Pollutants results in increased abundance of Particulate Matter] which results in decreased expression of ZNF566 mRNA (PMID 37586242)
- [[Coal results in increased abundance of Smoke] which results in increased abundance of Air Pollutants] which results in decreased expression of ZNF567 mRNA (PMID 26468118)
- [Air Pollutants results in increased abundance of Particulate Matter] which results in increased expression of ZNF568 mRNA (PMID 38156290)
- [Air Pollutants results in increased abundance of [Acrolein co-treated with methacrylaldehyde co-treated with alpha-pinene co-treated with Ozone]] which results in decreased expression of ZNF569 mRNA (PMID 32699268)
- [Air Pollutants results in increased abundance of [Acrolein co-treated with methacrylaldehyde co-treated with alpha-pinene co-treated with Ozone]] which results in increased oxidation of ZNF57 mRNA (PMID 32699268)
- [Air Pollutants results in increased abundance of [Acrolein co-treated with methacrylaldehyde co-treated with alpha-pinene co-treated with Ozone]] which results in decreased expression of ZNF573 mRNA (PMID 32699268)
- [Air Pollutants results in increased abundance of Ozone] which affects the expression of ZNF573 mRNA (PMID 35430440)
- [Air Pollutants results in increased abundance of Particulate Matter] which results in decreased expression of ZNF575 mRNA (PMID 37586242)
- [Air Pollutants results in increased abundance of Particulate Matter] which results in decreased expression of ZNF580 mRNA (PMID 38156290)
- [Air Pollutants results in increased abundance of Ozone] which affects the expression of ZNF581 mRNA (PMID 35430440)
- [Air Pollutants results in increased abundance of Particulate Matter] which results in decreased expression of ZNF582 mRNA (PMID 37586242)
- [Smoke results in increased abundance of Air Pollutants] which results in increased expression of ZNF584 mRNA (PMID 38245732)
- [Air Pollutants results in increased abundance of Particulate Matter] which results in increased expression of ZNF585A mRNA (PMID 38156290)
- [[Coal results in increased abundance of Smoke] which results in increased abundance of Air Pollutants] which results in decreased expression of ZNF585A mRNA (PMID 26468118)
- [Smoke results in increased abundance of Air Pollutants] which results in decreased expression of ZNF585A mRNA (PMID 38245732)
- [Air Pollutants results in increased abundance of Ozone] which affects the expression of ZNF585B mRNA (PMID 35430440)
- [Air Pollutants results in increased abundance of Particulate Matter] which results in increased expression of ZNF585B mRNA (PMID 38156290)
- [Air Pollutants results in increased abundance of Particulate Matter] which results in increased expression of ZNF586 mRNA (PMID 35653832)
- [Air Pollutants results in increased abundance of [Acrolein co-treated with methacrylaldehyde co-treated with alpha-pinene co-treated with Ozone]] which results in increased oxidation of ZNF587B mRNA (PMID 32699268)
- [Air Pollutants results in increased abundance of [Acrolein co-treated with methacrylaldehyde co-treated with alpha-pinene co-treated with Ozone]] which results in decreased expression of ZNF589 mRNA (PMID 32699268)
- [Air Pollutants results in increased abundance of Ozone] which affects the expression of ZNF589 mRNA (PMID 35430440)
- [Air Pollutants results in increased abundance of Ozone] which affects the expression of ZNF594 mRNA (PMID 35430440)
- [Smoke results in increased abundance of Air Pollutants] which results in decreased expression of ZNF594 mRNA (PMID 38245732)
- [Air Pollutants results in increased abundance of [Acrolein co-treated with methacrylaldehyde co-treated with alpha-pinene co-treated with Ozone]] which results in decreased expression of ZNF597 mRNA (PMID 32699268)
- [Air Pollutants results in increased abundance of Ozone] which affects the expression of ZNF598 mRNA (PMID 35430440)
- [Air Pollutants results in increased abundance of Particulate Matter] which results in increased expression of ZNF598 mRNA (PMID 38156290)
- [Smoke results in increased abundance of Air Pollutants] which results in increased expression of ZNF599 mRNA (PMID 38245732)
- [Air Pollutants results in increased abundance of Particulate Matter] which results in increased expression of ZNF606 mRNA (PMID 38156290)
- [Air Pollutants results in increased abundance of [Acrolein co-treated with methacrylaldehyde co-treated with alpha-pinene co-treated with Ozone]] which results in decreased expression of ZNF608 mRNA (PMID 32699268)
- [Air Pollutants results in increased abundance of Particulate Matter analog] which results in decreased expression of ZNF608 mRNA (PMID 38156290)
- [Air Pollutants results in increased abundance of Particulate Matter] which results in decreased expression of ZNF608 mRNA (PMID 38156290)
- [Air Pollutants results in increased abundance of Particulate Matter] which results in decreased expression of ZNF618 mRNA (PMID 38156290)
- [Air Pollutants results in increased abundance of Ozone] which affects the expression of ZNF619 mRNA (PMID 35430440)
- [Air Pollutants results in increased abundance of Nitrogen Dioxide] which affects the methylation of ZNF621 promoter (PMID 35500859)
- [Air Pollutants results in increased abundance of Ozone] which affects the expression of ZNF621 mRNA (PMID 35430440)
- [Air Pollutants results in increased abundance of Particulate Matter] which results in increased expression of ZNF621 mRNA (PMID 38156290)
- [Air Pollutants results in increased abundance of Particulate Matter] which results in decreased expression of ZNF622 mRNA (PMID 37586242)
- [Air Pollutants results in increased abundance of Particulate Matter] which results in decreased expression of ZNF623 mRNA (PMID 37586242)
- [Air Pollutants results in increased abundance of Particulate Matter] which results in increased expression of ZNF623 mRNA (PMID 38156290)
- [Air Pollutants results in increased abundance of [Acrolein co-treated with methacrylaldehyde co-treated with alpha-pinene co-treated with Ozone]] which results in increased oxidation of ZNF624 mRNA (PMID 32699268)
- [[Coal results in increased abundance of Smoke] which results in increased abundance of Air Pollutants] which results in decreased expression of ZNF624 mRNA (PMID 26468118)
- [Air Pollutants results in increased abundance of [Acrolein co-treated with methacrylaldehyde co-treated with alpha-pinene co-treated with Ozone]] which results in increased oxidation of ZNF627 mRNA (PMID 32699268)
- [Smoke results in increased abundance of Air Pollutants] which affects the expression of ZNF627 mRNA (PMID 38245732)
- [Air Pollutants results in increased abundance of Ozone] which affects the expression of ZNF628 mRNA (PMID 35430440)
- [Air Pollutants results in increased abundance of Particulate Matter analog] which results in decreased expression of ZNF628 mRNA (PMID 38156290)
- [Air Pollutants results in increased abundance of Particulate Matter] which results in decreased expression of ZNF639 mRNA (PMID 37586242)
- [Air Pollutants results in increased abundance of Particulate Matter] which results in increased expression of ZNF641 mRNA (PMID 38156290)
- [Air Pollutants results in increased abundance of [Acrolein co-treated with methacrylaldehyde co-treated with alpha-pinene co-treated with Ozone]] which results in decreased expression of ZNF644 mRNA (PMID 32699268)
- [[Coal results in increased abundance of Smoke] which results in increased abundance of Air Pollutants] which results in decreased expression of ZNF644 mRNA (PMID 26468118)
- [[Coal results in increased abundance of Smoke] which results in increased abundance of Air Pollutants] which results in decreased expression of ZNF649 mRNA (PMID 26468118)
- [Air Pollutants results in increased abundance of Particulate Matter] which results in decreased expression of ZNF654 mRNA (PMID 37586242)
- [Air Pollutants results in increased abundance of [Acrolein co-treated with methacrylaldehyde co-treated with alpha-pinene co-treated with Ozone]] which results in increased expression of ZNF655 mRNA (PMID 32699268)
- [Air Pollutants results in increased abundance of Ozone] which affects the expression of ZNF662 mRNA (PMID 35430440)
- [Air Pollutants results in increased abundance of [Acrolein co-treated with methacrylaldehyde co-treated with alpha-pinene co-treated with Ozone]] which results in decreased expression of ZNF667 mRNA (PMID 32699268)
- [Air Pollutants results in increased abundance of Particulate Matter] which results in increased expression of ZNF667 mRNA (PMID 38156290)
- [Air Pollutants results in increased abundance of [Acrolein co-treated with methacrylaldehyde co-treated with alpha-pinene co-treated with Ozone]] which results in decreased expression of and results in increased oxidation of ZNF668 mRNA (PMID 32699268)
- [Air Pollutants results in increased abundance of Particulate Matter analog] which results in increased expression of ZNF674 mRNA (PMID 38156290)
- [Air Pollutants results in increased abundance of Ozone] which affects the expression of ZNF675 mRNA (PMID 35430440)
- [[Coal results in increased abundance of Smoke] which results in increased abundance of Air Pollutants] which results in decreased expression of ZNF675 mRNA (PMID 26468118)
- [Air Pollutants results in increased abundance of Particulate Matter] which results in decreased expression of ZNF677 mRNA (PMID 37586242)
- [Air Pollutants results in increased abundance of [Acrolein co-treated with methacrylaldehyde co-treated with alpha-pinene co-treated with Ozone]] which results in decreased expression of ZNF682 mRNA (PMID 32699268)
- [Air Pollutants results in increased abundance of Particulate Matter] which results in increased expression of ZNF682 mRNA (PMID 38156290)
- [Air Pollutants results in increased abundance of Particulate Matter] which results in increased expression of ZNF683 mRNA (PMID 37586242)
- [Air Pollutants results in increased abundance of Ozone] which affects the expression of ZNF691 mRNA (PMID 35430440)
- [Air Pollutants results in increased abundance of Particulate Matter] which results in decreased expression of ZNF691 mRNA (PMID 37586242)
- [Air Pollutants results in increased abundance of Particulate Matter] which results in increased expression of ZNF692 mRNA (PMID 37586242)
- [Air Pollutants results in increased abundance of Particulate Matter analog] which results in increased expression of ZNF697 mRNA (PMID 38156290)
- [Air Pollutants results in increased abundance of Particulate Matter] which results in increased expression of ZNF697 mRNA (PMID 38156290)
- [Air Pollutants results in increased abundance of [Acrolein co-treated with methacrylaldehyde co-treated with alpha-pinene co-treated with Ozone]] which results in decreased expression of ZNF699 mRNA (PMID 32699268)
- [Air Pollutants results in increased abundance of Particulate Matter] which results in increased expression of ZNF699 mRNA (PMID 38156290)
- [Air Pollutants results in increased abundance of Ozone] which affects the expression of ZNF70 mRNA (PMID 35430440)
- [Smoke results in increased abundance of Air Pollutants] which results in decreased expression of ZNF70 mRNA (PMID 38245732)
- [Air Pollutants results in increased abundance of Particulate Matter] which results in decreased expression of ZNF700 mRNA (PMID 37586242)
- [Air Pollutants results in increased abundance of Ozone] which affects the expression of ZNF701 mRNA (PMID 35430440)
- [Air Pollutants results in increased abundance of Particulate Matter] which results in decreased expression of ZNF702P mRNA (PMID 37586242)
- [Air Pollutants results in increased abundance of Ozone] which affects the expression of ZNF703 mRNA (PMID 35430440)
- [Air Pollutants results in increased abundance of Particulate Matter] which results in decreased expression of ZNF704 mRNA (PMID 38156290)
- [Air Pollutants results in increased abundance of Particulate Matter] which results in decreased expression of ZNF706 mRNA (PMID 37586242)
- [Air Pollutants results in increased abundance of [Acrolein co-treated with methacrylaldehyde co-treated with alpha-pinene co-treated with Ozone]] which results in increased oxidation of ZNF707 mRNA (PMID 32699268)
- [Air Pollutants results in increased abundance of [Acrolein co-treated with methacrylaldehyde co-treated with alpha-pinene co-treated with Ozone]] which results in decreased expression of ZNF714 mRNA (PMID 32699268)
- [[Coal results in increased abundance of Smoke] which results in increased abundance of Air Pollutants] which results in decreased expression of ZNF714 mRNA (PMID 26468118)
- [Air Pollutants results in increased abundance of [Acrolein co-treated with methacrylaldehyde co-treated with alpha-pinene co-treated with Ozone]] which results in increased expression of ZNF717 mRNA (PMID 32699268)
- [Air Pollutants results in increased abundance of [Acrolein co-treated with methacrylaldehyde co-treated with alpha-pinene co-treated with Ozone]] which results in decreased expression of ZNF721 mRNA (PMID 32699268)
- [Air Pollutants results in increased abundance of Ozone] which affects the expression of ZNF737 mRNA (PMID 35430440)
- [Air Pollutants results in increased abundance of [Acrolein co-treated with methacrylaldehyde co-treated with alpha-pinene co-treated with Ozone]] which results in decreased expression of ZNF74 mRNA (PMID 32699268)
- [Air Pollutants results in increased abundance of Ozone] which affects the expression of ZNF746 mRNA (PMID 35430440)
- [Smoke results in increased abundance of Air Pollutants] which results in increased expression of ZNF746 mRNA (PMID 38245732)
- [Air Pollutants results in increased abundance of Ozone] which affects the expression of ZNF749 mRNA (PMID 35430440)
- [Air Pollutants results in increased abundance of Particulate Matter] which results in decreased expression of ZNF750 mRNA (PMID 38156290)
- [Air Pollutants results in increased abundance of Ozone] which affects the expression of ZNF75A mRNA (PMID 35430440)
- [Air Pollutants results in increased abundance of [Acrolein co-treated with methacrylaldehyde co-treated with alpha-pinene co-treated with Ozone]] which results in decreased expression of ZNF761 mRNA (PMID 32699268)
- [Smoke results in increased abundance of Air Pollutants] which results in increased expression of ZNF763 mRNA (PMID 38245732)
- [Air Pollutants results in increased abundance of Ozone] which affects the expression of ZNF764 mRNA (PMID 35430440)
- [Air Pollutants results in increased abundance of Particulate Matter] which results in decreased expression of ZNF764 mRNA (PMID 37586242)
- [Air Pollutants results in increased abundance of Particulate Matter] which results in decreased expression of ZNF765 mRNA (PMID 37586242)
- [Air Pollutants results in increased abundance of Ozone] which affects the expression of ZNF766 mRNA (PMID 35430440)
- [Air Pollutants results in increased abundance of Particulate Matter] which results in increased expression of ZNF768 mRNA (PMID 38156290)
- [Air Pollutants results in increased abundance of Ozone] which affects the expression of ZNF770 mRNA (PMID 35430440)
- [Air Pollutants results in increased abundance of Particulate Matter] which results in increased expression of ZNF770 mRNA (PMID 38156290)
- [Air Pollutants results in increased abundance of [Acrolein co-treated with methacrylaldehyde co-treated with alpha-pinene co-treated with Ozone]] which results in decreased expression of and results in increased oxidation of ZNF772 mRNA (PMID 32699268)
- [Smoke results in increased abundance of Air Pollutants] which results in increased expression of ZNF775 mRNA (PMID 38245732)
- [Air Pollutants results in increased abundance of Particulate Matter] which results in decreased expression of ZNF776 mRNA (PMID 37586242)
- [Air Pollutants results in increased abundance of [Acrolein co-treated with methacrylaldehyde co-treated with alpha-pinene co-treated with Ozone]] which results in increased oxidation of ZNF780A mRNA (PMID 32699268)
- [[Coal results in increased abundance of Smoke] which results in increased abundance of Air Pollutants] which results in decreased expression of ZNF780A mRNA (PMID 26468118)
- [Air Pollutants results in increased abundance of Particulate Matter] which results in increased expression of ZNF783 mRNA (PMID 38156290)
- [Air Pollutants results in increased abundance of Ozone] which affects the expression of ZNF787 mRNA (PMID 35430440)
- [Air Pollutants results in increased abundance of Particulate Matter] which results in increased expression of ZNF787 mRNA (PMID 37586242)
- [Air Pollutants results in increased abundance of Particulate Matter] which results in increased expression of ZNF79 mRNA (PMID 38156290)
- [Air Pollutants results in increased abundance of [Acrolein co-treated with methacrylaldehyde co-treated with alpha-pinene co-treated with Ozone]] which results in increased oxidation of ZNF790 mRNA (PMID 32699268)
- [Air Pollutants results in increased abundance of [Acrolein co-treated with methacrylaldehyde co-treated with alpha-pinene co-treated with Ozone]] which results in decreased expression of ZNF791 mRNA (PMID 32699268)
- [Air Pollutants results in increased abundance of Ozone] which affects the expression of ZNF791 mRNA (PMID 35430440)
- [Air Pollutants results in increased abundance of Particulate Matter] which results in decreased expression of ZNF791 mRNA (PMID 37586242)
- [[Coal results in increased abundance of Smoke] which results in increased abundance of Air Pollutants] which results in decreased expression of ZNF791 mRNA (PMID 26468118)
- [Air Pollutants results in increased abundance of Ozone] which affects the expression of ZNF792 mRNA (PMID 35430440)
- [Air Pollutants results in increased abundance of Particulate Matter] which results in decreased expression of ZNF804A mRNA (PMID 37586242)
- [Air Pollutants results in increased abundance of Particulate Matter] which results in increased expression of ZNF805 mRNA (PMID 38156290)
- [[Coal results in increased abundance of Smoke] which results in increased abundance of Air Pollutants] which results in decreased expression of ZNF805 mRNA (PMID 26468118)
- [Air Pollutants results in increased abundance of Ozone] which affects the expression of ZNF808 mRNA (PMID 35430440)
- [Air Pollutants results in increased abundance of Particulate Matter] which results in increased expression of ZNF808 mRNA (PMID 37586242)
- [Air Pollutants results in increased abundance of Ozone] which affects the expression of ZNF813 mRNA (PMID 35430440)
- [Air Pollutants results in increased abundance of [Acrolein co-treated with methacrylaldehyde co-treated with alpha-pinene co-treated with Ozone]] which results in increased expression of ZNF821 mRNA (PMID 32699268)
- [Air Pollutants results in increased abundance of Particulate Matter] which results in decreased expression of ZNF823 mRNA (PMID 37586242)
- [Smoke results in increased abundance of Air Pollutants] which results in decreased expression of ZNF827 mRNA (PMID 38245732)
- [Air Pollutants results in increased abundance of Ozone] which affects the expression of ZNF829 mRNA (PMID 35430440)
- [Air Pollutants results in increased abundance of [Acrolein co-treated with methacrylaldehyde co-treated with alpha-pinene co-treated with Ozone]] which results in increased expression of ZNF83 mRNA (PMID 32699268)
- [Air Pollutants results in increased abundance of Particulate Matter] which results in increased expression of ZNF83 mRNA (PMID 35653832)
- [Air Pollutants results in increased abundance of Particulate Matter] which results in increased expression of ZNF835 mRNA (PMID 37586242)
- [Air Pollutants results in increased abundance of Ozone] which affects the expression of ZNF836 mRNA (PMID 35430440)
- [Air Pollutants results in increased abundance of Particulate Matter] which results in increased expression of ZNF837 mRNA (PMID 37586242)
- [Air Pollutants results in increased abundance of Particulate Matter] which results in increased expression of ZNF844 mRNA (PMID 38156290)
- [Air Pollutants results in increased abundance of Ozone] which affects the expression of ZNF845 mRNA (PMID 35430440)
- [[Coal results in increased abundance of Smoke] which results in increased abundance of Air Pollutants] which results in decreased expression of ZNF845 mRNA (PMID 26468118)
- [Air Pollutants results in increased abundance of Particulate Matter] which results in decreased expression of ZNF850 mRNA (PMID 37586242)
- [Air Pollutants results in increased abundance of Particulate Matter] which results in increased expression of ZNF852 mRNA (PMID 37586242)
- [Air Pollutants results in increased abundance of Particulate Matter analog] which results in increased expression of ZNF853 mRNA (PMID 38156290)
- [Air Pollutants results in increased abundance of Particulate Matter] which results in increased expression of ZNF853 mRNA (PMID 38156290)
- [Air Pollutants results in increased abundance of Ozone] which affects the expression of ZNF865 mRNA (PMID 35430440)
- [Air Pollutants results in increased abundance of Ozone] which affects the expression of ZNF879 mRNA (PMID 35430440)
- [Air Pollutants results in increased abundance of Particulate Matter] which results in decreased expression of ZNF879 mRNA (PMID 37586242)
- [Air Pollutants results in increased abundance of Ozone] which affects the expression of ZNF891 mRNA (PMID 35430440)
- [Air Pollutants results in increased abundance of Particulate Matter] which results in decreased expression of ZNF8-DT mRNA (PMID 38156290)
- [Smoke results in increased abundance of Air Pollutants] which results in decreased expression of ZNF8-DT mRNA (PMID 38245732)
- [[Coal results in increased abundance of Smoke] which results in increased abundance of Air Pollutants] which results in decreased expression of ZNF91 mRNA (PMID 26468118)
- [[Coal results in increased abundance of Smoke] which results in increased abundance of Air Pollutants] which results in decreased expression of ZNF92 mRNA (PMID 26468118)
- [Air Pollutants results in increased abundance of [Acrolein co-treated with methacrylaldehyde co-treated with alpha-pinene co-treated with Ozone]] which results in increased expression of ZNG1C mRNA (PMID 32699268)
- [Smoke results in increased abundance of Air Pollutants] which results in increased expression of ZNG1C mRNA (PMID 38245732)
- [Air Pollutants results in increased abundance of [Acrolein co-treated with methacrylaldehyde co-treated with alpha-pinene co-treated with Ozone]] which results in increased oxidation of ZNG1E mRNA (PMID 32699268)
- [Air Pollutants results in increased abundance of Ozone] which affects the expression of ZNHIT2 mRNA (PMID 35430440)
- [Smoke results in increased abundance of Air Pollutants] which results in increased expression of ZNHIT2 mRNA (PMID 38245732)
- [Air Pollutants results in increased abundance of Particulate Matter] which results in decreased expression of ZNHIT6 mRNA (PMID 37586242)
- [Air Pollutants results in increased abundance of Particulate Matter] which results in increased expression of ZNNT1 mRNA (PMID 38156290)
- [Air Pollutants results in increased abundance of Particulate Matter] which results in increased expression of ZNRD2-DT mRNA (PMID 37586242)
- [Air Pollutants results in increased abundance of Ozone] which affects the expression of ZNRF2 mRNA (PMID 35430440)
- [Air Pollutants results in increased abundance of Particulate Matter] which results in increased expression of ZNRF2P1 mRNA (PMID 37586242)
- [Air Pollutants results in increased abundance of Particulate Matter] which results in decreased expression of ZNRF3 mRNA (PMID 37586242)
- [Smoke results in increased abundance of Air Pollutants] which results in decreased expression of ZP3 mRNA (PMID 38245732)
- [Air Pollutants results in increased abundance of Particulate Matter analog] which results in increased expression of ZPR1 mRNA (PMID 38156290)
- [Air Pollutants results in increased abundance of Particulate Matter] which results in increased expression of ZPR1 mRNA (PMID 38156290)
- [[Coal results in increased abundance of Smoke] which results in increased abundance of Air Pollutants] which results in decreased expression of ZRANB2 mRNA (PMID 26468118)
- [Air Pollutants results in increased abundance of Particulate Matter] which results in increased expression of ZRANB2-AS1 mRNA (PMID 37586242)
- [Air Pollutants results in increased abundance of Particulate Matter analog] which results in increased expression of ZRSR2 mRNA (PMID 38156290)
- [Air Pollutants results in increased abundance of Particulate Matter] which results in increased expression of ZRSR2 mRNA (PMID 38156290)
- [Air Pollutants results in increased abundance of Ozone] which affects the expression of ZSCAN12 mRNA (PMID 35430440)
